Koduru2022 - Lactobacillus casei subsp. casei ATCC 393 (BioModels MODEL2210190001): Purine and pyrimidine metabolism
Organism: Lacticaseibacillus casei
119 reactions and 68 genes.

1. adenylate kinase (ADK1), EC 2.7.4.3
   AMP + ATP ⇌ 2 ADP  (cytoplasm)
   Genes: COBRAProtein71 [LBCZ_RS11735]

2. adenylate kinase (Inorganic triphosphate) (ADK2), EC 2.7.4.3
   AMP + Inorganic triphosphate ⇌ ADP + Diphosphate  (cytoplasm)
   Genes: COBRAProtein71 [LBCZ_RS11735]

3. carbamoyl-phosphate synthase (glutamine-hydrolysing) (CBPS), EC 6.3.5.5
   2 ATP + L-Glutamine + H2O + Bicarbonate → 2 ADP + Carbamoyl phosphate + L-Glutamate + 2 H+ + Phosphate  (cytoplasm)
   Genes: COBRAProtein131 [LBCZ_RS06760] and COBRAProtein132 [LBCZ_RS06765]

4. Cytosine deaminase (CSND), EC 3.5.4.1
   Cytosine + H2O + H+ → Ammonium + Uracil  (cytoplasm)
   Genes: COBRAProtein67 [LBCZ_RS10500]

5. purine-nucleoside phosphatase (deoxyuridine) (DURIPP), EC 2.4.2.1
   Deoxyuridine + Phosphate ⇌ 2-Deoxy-D-ribose 1-phosphate + Uracil  (cytoplasm)
   Genes: COBRAProtein204 [LBCZ_RS01080]

6. purine-nucleoside phosphorylase (Deoxyadenosine) (PUNP2), EC 2.4.2.1
   Deoxyadenosine + Phosphate ⇌ 2-Deoxy-D-ribose 1-phosphate + Adenine  (cytoplasm)
   Genes: COBRAProtein204 [LBCZ_RS01080]

7. purine-nucleoside phosphorylase (Deoxyguanosine) (PUNP4), EC 2.4.2.1
   Deoxyguanosine + Phosphate ⇌ 2-Deoxy-D-ribose 1-phosphate + Guanine  (cytoplasm)
   Genes: COBRAProtein204 [LBCZ_RS01080]

8. purine-nucleoside phosphorylase (Deoxyinosine) (PUNP6), EC 2.4.2.1
   Deoxyinosine + Phosphate ⇌ 2-Deoxy-D-ribose 1-phosphate + Hypoxanthine  (cytoplasm)
   Genes: COBRAProtein204 [LBCZ_RS01080]

9. hypoxanthine phosphoribosyltransferase (Hypoxanthine) (HXPRT), EC 2.4.2.8
   Hypoxanthine + 5-Phospho-alpha-D-ribose 1-diphosphate → IMP + Diphosphate  (cytoplasm)
   Genes: COBRAProtein335 [LBCZ_RS12015]

10. adenylosuccinate synthetase (ADSS), EC 6.3.4.4
   L-Aspartate + GTP + IMP → N6-(1,2-Dicarboxyethyl)-AMP + GDP + 2 H+ + Phosphate  (cytoplasm)
   Genes: COBRAProtein81 [LBCZ_RS00310]

11. adenylosuccinate lyase (ADSL1), EC 4.3.2.2
   N6-(1,2-Dicarboxyethyl)-AMP → AMP + Fumarate  (cytoplasm)
   Genes: COBRAProtein80 [LBCZ_RS05225]

12. (S)-dihydroorotate:fumarate oxidoreductase (DHORFOR_S), EC 1.3.98.1
   (S)-Dihydroorotate + Fumarate ⇌ Orotate + Succinate  (cytoplasm)
   Genes: COBRAProtein194 [LBCZ_RS06755]

13. dihydoorotic acid dehydrogenase (NAD) (DHORD6), EC 1.3.1.14
   (S)-Dihydroorotate + Nicotinamide adenine dinucleotide ⇌ H+ + Nicotinamide adenine dinucleotide - reduced + Orotate  (cytoplasm)
   Genes: COBRAProtein194 [LBCZ_RS06755] or COBRAProtein193 [LBCZ_RS04110]

14. orotate phosphoribosyltransferase (ORPT), EC 2.4.2.10
   Orotidine 5'-phosphate + Diphosphate ⇌ Orotate + 5-Phospho-alpha-D-ribose 1-diphosphate  (cytoplasm)
   Genes: COBRAProtein435 [LBCZ_RS06745]

15. Dihydoorotic acid dehydrogenase (DHORD), EC 1.3.3.1
   (S)-Dihydroorotate + O2 ⇌ Hydrogen peroxide + Orotate  (cytoplasm)
   Genes: COBRAProtein194 [LBCZ_RS06755]

16. adenine phosphoribosyltransferase (ADPT), EC 2.4.2.7
   Adenine + 5-Phospho-alpha-D-ribose 1-diphosphate → AMP + Diphosphate  (cytoplasm)
   Genes: COBRAProtein78 [LBCZ_RS07375]

17. glutamine phosphoribosyldiphosphate amidotransferase (GLUPRT), EC 2.4.2.14
   L-Glutamine + H2O + 5-Phospho-alpha-D-ribose 1-diphosphate → L-Glutamate + Diphosphate + 5-Phospho-beta-D-ribosylamine  (cytoplasm)
   Genes: COBRAProtein310 [LBCZ_RS08420]

18. phosphoribosylglycinamide synthetase (PRAGS), EC 6.3.4.13
   ATP + Glycine + 5-Phospho-beta-D-ribosylamine → ADP + N1-(5-Phospho-D-ribosyl)glycinamide + H+ + Phosphate  (cytoplasm)
   Genes: COBRAProtein478 [LBCZ_RS08400]

19. guanine phosphoribosyltransferase (GUAPRT), EC 2.4.2.8
   Guanine + 5-Phospho-alpha-D-ribose 1-diphosphate → GMP + Diphosphate  (cytoplasm)
   Genes: COBRAProtein335 [LBCZ_RS12015]

20. guanylate kinase (GMP:ATP) (GK1), EC 2.7.4.8
   ATP + GMP ⇌ ADP + GDP  (cytoplasm)
   Genes: COBRAProtein282 [LBCZ_RS07735] or COBRAProtein283 [LBCZ_RS09305]

21. guanylate kinase (GMP:dATP) (GK2), EC 2.7.4.8
   dATP + GMP ⇌ dADP + GDP  (cytoplasm)
   Genes: COBRAProtein282 [LBCZ_RS07735] or COBRAProtein283 [LBCZ_RS09305]

22. deoxyadenylate kinase (DADK), EC 2.7.4.11
   ATP + dAMP ⇌ ADP + dADP  (cytoplasm)
   Genes: COBRAProtein71 [LBCZ_RS11735]

23. nucleoside-diphosphate kinase (ATP:dADP) (NDPK8), EC 2.7.4.6
   ATP + dADP ⇌ ADP + dATP  (cytoplasm)
   Genes: COBRAProtein417 [LBCZ_RS02715]

24. Nucleoside triphosphate pyrophosphorylase (datp) (NTPP5), EC 3.6.1.19
   dATP + H2O → dAMP + H+ + Diphosphate  (cytoplasm)
   Genes: COBRAProtein429 [LBCZ_RS09870] or COBRAProtein428 [LBCZ_RS06250]

25. 2'-Deoxyadenosine 5'-monophosphate phosphohydrolase (NTD6), EC 3.1.3.5
   dAMP + H2O → Deoxyadenosine + Phosphate  (cytoplasm)
   Genes: COBRAProtein420 [LBCZ_RS03045]

26. deoxyadenosine kinase (DADNK), EC 2.7.1.76
   ATP + Deoxyadenosine → ADP + dAMP + H+  (cytoplasm)
   Genes: COBRAProtein173 [LBCZ_RS05620]

27. Deoxyadenosine deaminase (DADA), EC 3.5.4.4
   Deoxyadenosine + H2O + H+ → Deoxyinosine + Ammonium  (cytoplasm)
   Genes: COBRAProtein611 [LBCZ_RS10225]

28. deoxyinosine kinase (DINSK), EC 2.7.1.76
   ATP + Deoxyinosine → ADP + dIMP  (cytoplasm)
   Genes: COBRAProtein173 [LBCZ_RS05620]

29. 2'-Deoxyinosine-5'-triphosphate pyrophosphohydrolase (NTPP10), EC 3.6.1.19
   dITP + H2O ⇌ dIMP + Diphosphate  (cytoplasm)
   Genes: COBRAProtein429 [LBCZ_RS09870] or COBRAProtein428 [LBCZ_RS06250]

30. GMP reductase (GMPR), EC 1.7.1.7
   GMP + 2 H+ + Nicotinamide adenine dinucleotide phosphate - reduced → IMP + Nicotinamide adenine dinucleotide phosphate + Ammonium  (cytoplasm)
   Genes: COBRAProtein323 [LBCZ_RS04165]

31. IMP cyclohydrolase (IMPC), EC 3.5.4.10
   H2O + IMP ⇌ 5-Formamido-1-(5-phospho-D-ribosyl)imidazole-4-carboxamide  (cytoplasm)
   Genes: COBRAProtein86 [LBCZ_RS08405]

32. IMP dehydrogenase (IMPD), EC 1.1.1.205
   H2O + IMP + Nicotinamide adenine dinucleotide → H+ + Nicotinamide adenine dinucleotide - reduced + Xanthosine 5'-phosphate  (cytoplasm)
   Genes: COBRAProtein360 [LBCZ_RS00770]

33. GMP synthase (glutamine-hydrolysing) (GMPS2), EC 6.3.5.2
   ATP + L-Glutamine + H2O + Xanthosine 5'-phosphate → AMP + L-Glutamate + GMP + 2 H+ + Diphosphate  (cytoplasm)
   Genes: COBRAProtein324 [LBCZ_RS09055] or COBRAProtein69 [LBCZ_RS05745] or COBRAProtein70 [LBCZ_RS10310]

34. 5'-nucleotidase (GMP) (NTD9), EC 3.1.3.5
   GMP + H2O → Guanosine + Phosphate  (cytoplasm)
   Genes: COBRAProtein420 [LBCZ_RS03045]

35. purine-nucleoside phosphorylase (Guanosine) (PUNP3), EC 2.4.2.1
   Guanosine + Phosphate ⇌ Guanine + alpha-D-Ribose 1-phosphate  (cytoplasm)
   Genes: COBRAProtein204 [LBCZ_RS01080]

36. purine-nucleoside phosphorylase (Adenosine) (PUNP1), EC 2.4.2.1
   Adenosine + Phosphate ⇌ Adenine + alpha-D-Ribose 1-phosphate  (cytoplasm)
   Genes: COBRAProtein204 [LBCZ_RS01080]

37. purine-nucleoside phosphorylase (Inosine) (PUNP5), EC 2.4.2.1
   Inosine + Phosphate ⇌ Hypoxanthine + alpha-D-Ribose 1-phosphate  (cytoplasm)
   Genes: COBRAProtein204 [LBCZ_RS01080]

38. purine-nucleoside phosphorylase (Xanthosine) (PUNP7), EC 2.4.2.1
   Phosphate + Xanthosine ⇌ alpha-D-Ribose 1-phosphate + Xanthine  (cytoplasm)
   Genes: COBRAProtein204 [LBCZ_RS01080]

39. xanthine phosphoribosyltransferase (XPPT), EC 2.4.2.22
   5-Phospho-alpha-D-ribose 1-diphosphate + Xanthine → Diphosphate + Xanthosine 5'-phosphate  (cytoplasm)
   Genes: COBRAProtein571 [LBCZ_RS05210]

40. 5'-nucleotidase (XMP) (NTD10), EC 3.1.3.5
   H2O + Xanthosine 5'-phosphate → Phosphate + Xanthosine  (cytoplasm)
   Genes: COBRAProtein420 [LBCZ_RS03045]

41. 5'-nucleotidase (IMP) (NTD11), EC 3.1.3.5
   H2O + IMP → Inosine + Phosphate  (cytoplasm)
   Genes: COBRAProtein420 [LBCZ_RS03045]

42. uracil phosphoribosyltransferase (UPPRT), EC 2.4.2.9
   5-Phospho-alpha-D-ribose 1-diphosphate + Uracil → Diphosphate + UMP  (cytoplasm)
   Genes: COBRAProtein564 [LBCZ_RS05410] or COBRAProtein565 [LBCZ_RS06785] or COBRAProtein566 [LBCZ_RS08395]

43. 5'-nucleotidase (UMP) (NTD2), EC 3.1.3.5
   H2O + UMP → Phosphate + Uridine  (cytoplasm)
   Genes: COBRAProtein420 [LBCZ_RS03045]

44. pyrimidine nucleosidase (uridine) (PYRNS1), EC 3.2.2.8
   H2O + Uridine → D-Ribose + Uracil  (cytoplasm)
   Genes: COBRAProtein507 [LBCZ_RS10220] or COBRAProtein506 [LBCZ_RS03005]

45. uridine kinase (ATP:Uridine) (URIK1), EC 2.7.1.48
   ATP + Uridine → ADP + H+ + UMP  (cytoplasm)
   Genes: COBRAProtein171 [LBCZ_RS07930]

46. uridylate kinase (UMP) (URIDK1), EC 2.7.4.9
   ATP + UMP → ADP + UDP  (cytoplasm)
   Genes: COBRAProtein568 [LBCZ_RS07505]

47. uridine kinase (GTP:Uridine) (URIK2), EC 2.7.1.48
   GTP + Uridine → GDP + H+ + UMP  (cytoplasm)
   Genes: COBRAProtein171 [LBCZ_RS07930]

48. uridine kinase (ITP:Uridine) (URIK3), EC 2.7.1.48
   ITP + Uridine → H+ + IDP + UMP  (cytoplasm)
   Genes: COBRAProtein171 [LBCZ_RS07930]

49. nucleoside-diphophate kinase (ATP:IDP) (NDPK9), EC 2.7.4.6
   ATP + IDP ⇌ ADP + ITP  (cytoplasm)
   Genes: COBRAProtein417 [LBCZ_RS02715]

50. cytidine kinase (ITP) (CYTDK3), EC 2.7.1.48
   Cytidine + ITP → CMP + H+ + IDP  (cytoplasm)
   Genes: COBRAProtein171 [LBCZ_RS07930]

51. Nucleoside triphosphate pyrophosphorylase (itp) (NTPP9), EC 3.6.1.19
   H2O + ITP → H+ + IMP + Diphosphate  (cytoplasm)
   Genes: COBRAProtein429 [LBCZ_RS09870] or COBRAProtein428 [LBCZ_RS06250]

52. nucleoside-triphosphatase (ITP) (NTP10), EC 3.6.1.15
   H2O + ITP → H+ + IDP + Phosphate  (cytoplasm)
   Genes: COBRAProtein623 [LBCZ_RS09525]

53. cytidine deaminase (CYTD), EC 3.5.4.5
   Cytidine + H2O + H+ ⇌ Ammonium + Uridine  (cytoplasm)
   Genes: COBRAProtein602 [LBCZ_RS07210]

54. cytidylate kinase (CMP) (CYTK1), EC 2.7.4.14
   ATP + CMP ⇌ ADP + CDP  (cytoplasm)
   Genes: COBRAProtein172 [LBCZ_RS06425]

55. nucleoside-diphosphate kinase (ATP:CDP) (NDPK3), EC 2.7.4.6
   ATP + CDP ⇌ ADP + CTP  (cytoplasm)
   Genes: COBRAProtein417 [LBCZ_RS02715]

56. Nucleoside triphosphate pyrophosphorylase (ctp) (NTPP4), EC 3.6.1.19
   CTP + H2O → CMP + H+ + Diphosphate  (cytoplasm)
   Genes: COBRAProtein429 [LBCZ_RS09870] or COBRAProtein428 [LBCZ_RS06250]

57. ribonucleoside-triphosphate reductase (CTP) (RNTR3), EC 1.17.4.2
   CTP + Reduced thioredoxin → dCTP + H2O + Oxidized thioredoxin  (cytoplasm)
   Genes: COBRAProtein518 [LBCZ_RS02760] or COBRAProtein128 [LBCZ_RS00330]

58. nucleoside-diphosphate kinase (ATP:dCDP) (NDPK7), EC 2.7.4.6
   ATP + dCDP ⇌ ADP + dCTP  (cytoplasm)
   Genes: COBRAProtein417 [LBCZ_RS02715]

59. Nucleoside triphosphate pyrophosphorylase (dctp) (NTPP3), EC 3.6.1.19
   dCTP + H2O → dCMP + H+ + Diphosphate  (cytoplasm)
   Genes: COBRAProtein429 [LBCZ_RS09870] or COBRAProtein428 [LBCZ_RS06250]

60. cytidylate kinase (dCMP) (CYTK2), EC 2.7.4.14
   ATP + dCMP ⇌ ADP + dCDP  (cytoplasm)
   Genes: COBRAProtein172 [LBCZ_RS06425]

61. deoxycytidine kinase (DCK1), EC 2.7.1.74
   ATP + Deoxycytidine ⇌ ADP + dCMP + H+  (cytoplasm)
   Genes: COBRAProtein171 [LBCZ_RS07930]

62. dCMP deaminase (DCMPDA), EC 3.5.4.12
   dCMP + H2O + H+ → dUMP + Ammonium  (cytoplasm)
   Genes: COBRAProtein181 [LBCZ_RS06900]

63. 2'-Deoxyuridine 5'-monophosphate phosphohydrolase (NTD1), EC 3.1.3.5
   dUMP + H2O → Deoxyuridine + Phosphate  (cytoplasm)
   Genes: COBRAProtein420 [LBCZ_RS03045]

64. deoxyuridine kinase (ATP:Deoxyuridine) (DURIK1), EC 2.7.1.21
   ATP + Deoxyuridine → ADP + dUMP + H+  (cytoplasm)
   Genes: COBRAProtein203 [LBCZ_RS05385]

65. thymidylate synthase (TMDS), EC 2.1.1.45
   dUMP + 5,10-Methylenetetrahydrofolate → 7,8-Dihydrofolate + dTMP  (cytoplasm)
   Genes: COBRAProtein539 [LBCZ_RS06470]

66. dTMP kinase (DTMPK), EC 2.7.4.9
   ATP + dTMP ⇌ ADP + dTDP  (cytoplasm)
   Genes: COBRAProtein202 [LBCZ_RS10475]

67. nucleoside-diphosphate kinase (ATP:dTDP) (NDPK4), EC 2.7.4.6
   ATP + dTDP ⇌ ADP + dTTP  (cytoplasm)
   Genes: COBRAProtein417 [LBCZ_RS02715]

68. Nucleoside triphosphate pyrophosphorylase (dttp) (NTPP7), EC 3.6.1.19
   dTTP + H2O → dTMP + H+ + Diphosphate  (cytoplasm)
   Genes: COBRAProtein429 [LBCZ_RS09870] or COBRAProtein428 [LBCZ_RS06250]

69. 5'-nucleotidase (dTMP) (NTD5), EC 3.1.3.5
   dTMP + H2O → Phosphate + Thymidine  (cytoplasm)
   Genes: COBRAProtein420 [LBCZ_RS03045]

70. thymidine kinase (ATP:thymidine) (TMDK1), EC 2.7.1.21
   ATP + Thymidine → ADP + dTMP + H+  (cytoplasm)
   Genes: COBRAProtein203 [LBCZ_RS05385]

71. thymidine kinase (GTP:Thymidine) (TMDK2), EC 2.7.1.21
   GTP + Thymidine → dTMP + GDP + H+  (cytoplasm)
   Genes: COBRAProtein203 [LBCZ_RS05385]

72. uridylate kinase (dUMP) (URIDK2), EC 2.7.4.9
   ATP + dUMP → ADP + dUDP  (cytoplasm)
   Genes: COBRAProtein568 [LBCZ_RS07505]

73. nucleoside-diphosphate kinase (ATP:dUDP) (NDPK6), EC 2.7.4.6
   ATP + dUDP ⇌ ADP + dUTP  (cytoplasm)
   Genes: COBRAProtein417 [LBCZ_RS02715]

74. dUTP diphosphatase (DUTPDP), EC 3.6.1.23
   dUTP + H2O → dUMP + H+ + Diphosphate  (cytoplasm)
   Genes: COBRAProtein205 [LBCZ_RS10830]

75. cytidine deaminase (CYTD2), EC 3.5.4.5
   Deoxycytidine + H2O + H+ ⇌ Deoxyuridine + Ammonium  (cytoplasm)
   Genes: COBRAProtein602 [LBCZ_RS07210]

76. 2'-Deoxycytidine 5'-monophosphate phosphohydrolase (NTD3), EC 3.1.3.5
   dCMP + H2O → Deoxycytidine + Phosphate  (cytoplasm)
   Genes: COBRAProtein420 [LBCZ_RS03045]

77. nucleoside-triphosphatase (CTP) (NTP5), EC 3.6.1.15
   CTP + H2O → CDP + H+ + Phosphate  (cytoplasm)
   Genes: COBRAProtein623 [LBCZ_RS09525]

78. ribonucleoside-diphosphate reductase (CDP) (RNDR3), EC 1.17.4.1
   CDP + Reduced thioredoxin → dCDP + H2O + Oxidized thioredoxin  (cytoplasm)
   Genes: COBRAProtein517 [LBCZ_RS06845] and COBRAProtein516 [LBCZ_RS06840]

79. dCMP deaminase (CMP) (DCMPDA2), EC 3.5.4.12
   CMP + H2O + H+ → Ammonium + UMP  (cytoplasm)
   Genes: COBRAProtein181 [LBCZ_RS06900]

80. dihydroorotase (DHORTS), EC 3.5.2.3
   (S)-Dihydroorotate + H2O ⇌ N-Carbamoyl-L-aspartate + H+  (cytoplasm)
   Genes: COBRAProtein196 [LBCZ_RS08330] or COBRAProtein195 [LBCZ_RS06770]

81. GTP diphosphokinase (GTPDPK), EC 2.7.6.5
   ATP + GTP → AMP + Guanosine 3'-diphosphate 5'-triphosphate + H+  (cytoplasm)
   Genes: COBRAProtein333 [LBCZ_RS04120] or COBRAProtein334 [LBCZ_RS07290]

82. guanosine 3'-diphosphate 5'-triphosphate 5'-phosphohydrolase (GTPDPDP), EC 3.6.1.40
   Guanosine 3'-diphosphate 5'-triphosphate + H2O → H+ + Phosphate + Guanosine 3',5'-bis(diphosphate)  (cytoplasm)
   Genes: COBRAProtein471 [LBCZ_RS06610] or COBRAProtein208 [LBCZ_RS12365] or COBRAProtein209 [LBCZ_RS12375]

83. guanosine-3',5'-bis(diphosphate) 3'-diphosphatase (PPGPPDP), EC 3.1.7.2
   H2O + Guanosine 3',5'-bis(diphosphate) → GDP + H+ + Diphosphate  (cytoplasm)
   Genes: COBRAProtein334 [LBCZ_RS07290]

84. nucleoside-diphosphate kinase (ATP:GDP) (NDPK1), EC 2.7.4.6
   ATP + GDP ⇌ ADP + GTP  (cytoplasm)
   Genes: COBRAProtein417 [LBCZ_RS02715]

85. nucleoside-diphosphate kinase (ATP:UDP) (NDPK2), EC 2.7.4.6
   ATP + UDP ⇌ ADP + UTP  (cytoplasm)
   Genes: COBRAProtein417 [LBCZ_RS02715]

86. CTP synthase (NH3) (CTPS1), EC 6.3.4.2
   ATP + Ammonium + UTP → ADP + CTP + 2 H+ + Phosphate  (cytoplasm)
   Genes: COBRAProtein159 [LBCZ_RS12150]

87. CTP synthase (glutamine) (CTPS2), EC 6.3.4.2
   ATP + L-Glutamine + H2O + UTP → ADP + CTP + L-Glutamate + 2 H+ + Phosphate  (cytoplasm)
   Genes: COBRAProtein159 [LBCZ_RS12150]

88. Nucleoside triphosphate pyrophosphorylase (utp) (NTPP8), EC 3.6.1.19
   H2O + UTP → H+ + Diphosphate + UMP  (cytoplasm)
   Genes: COBRAProtein429 [LBCZ_RS09870] or COBRAProtein428 [LBCZ_RS06250]

89. ribonucleoside-triphosphate reductase (UTP) (RNTR4), EC 1.17.4.2
   Reduced thioredoxin + UTP → dUTP + H2O + Oxidized thioredoxin  (cytoplasm)
   Genes: COBRAProtein518 [LBCZ_RS02760] or COBRAProtein128 [LBCZ_RS00330]

90. 5'-nucleotidase (CMP) (NTD4), EC 3.1.3.5
   CMP + H2O → Cytidine + Phosphate  (cytoplasm)
   Genes: COBRAProtein420 [LBCZ_RS03045]

91. cytidine kinase (ATP) (CYTDK1), EC 2.7.1.48
   ATP + Cytidine → ADP + CMP + H+  (cytoplasm)
   Genes: COBRAProtein171 [LBCZ_RS07930]

92. cytidine kinase (GTP) (CYTDK2), EC 2.7.1.48
   Cytidine + GTP → CMP + GDP + H+  (cytoplasm)
   Genes: COBRAProtein171 [LBCZ_RS07930]

93. 5'-nucleotidase (AMP) (NTD7), EC 3.1.3.5
   AMP + H2O → Adenosine + Phosphate  (cytoplasm)
   Genes: COBRAProtein420 [LBCZ_RS03045]

94. Adenosine deaminase (ADA), EC 3.5.4.4
   Adenosine + H2O + H+ → Inosine + Ammonium  (cytoplasm)
   Genes: COBRAProtein67 [LBCZ_RS10500]

95. GTP hydrolase (NTP3), EC 3.6.1.15
   GTP + H2O → GDP + H+ + Phosphate  (cytoplasm)
   Genes: COBRAProtein426 [LBCZ_RS06290] or COBRAProtein425 [LBCZ_RS06200] or COBRAProtein427 [LBCZ_RS09150]

96. Nucleoside triphosphate pyrophosphorylase (xtp) (NTPP11), EC 3.6.1.19
   H2O + XTP → H+ + Diphosphate + Xanthosine 5'-phosphate  (cytoplasm)
   Genes: COBRAProtein429 [LBCZ_RS09870] or COBRAProtein428 [LBCZ_RS06250]

97. Nucleoside triphosphate pyrophosphorylase (gtp) (NTPP2), EC 3.6.1.19
   GTP + H2O → GMP + H+ + Diphosphate  (cytoplasm)
   Genes: COBRAProtein429 [LBCZ_RS09870] or COBRAProtein428 [LBCZ_RS06250]

98. Nucleoside triphosphate pyrophosphorylase (atp) (NTPP6), EC 3.6.1.19
   ATP + H2O → AMP + H+ + Diphosphate  (cytoplasm)
   Genes: COBRAProtein429 [LBCZ_RS09870] or COBRAProtein428 [LBCZ_RS06250]

99. orotidine-5'-phosphate decarboxylase (OMPDC), EC 4.1.1.23
   H+ + Orotidine 5'-phosphate → CO2 + UMP  (cytoplasm)
   Genes: COBRAProtein434 [LBCZ_RS06750]

100. phosphoribosylformylglycinamidine synthase (PRFGS), EC 6.3.5.3
   ATP + N2-Formyl-N1-(5-phospho-D-ribosyl)glycinamide + L-Glutamine + H2O → ADP + 2-(Formamido)-N1-(5-phospho-D-ribosyl)acetamidine + L-Glutamate + 2 H+ + Phosphate  (cytoplasm)
   Genes: COBRAProtein483 [LBCZ_RS08425] and COBRAProtein484 [LBCZ_RS08430] and COBRAProtein485 [LBCZ_RS08435]

101. phosphoribosylaminoimidazole synthetase (PRAIS), EC 6.3.3.1
   ATP + 2-(Formamido)-N1-(5-phospho-D-ribosyl)acetamidine → ADP + 5-amino-1-(5-phospho-D-ribosyl)imidazole + H+ + Phosphate  (cytoplasm)
   Genes: COBRAProtein479 [LBCZ_RS08415]

102. phosphoribosylaminoimidazole carboxylase (AIRC), EC 4.1.1.21
   5-amino-1-(5-phospho-D-ribosyl)imidazole + CO2 → 5-amino-1-(5-phospho-D-ribosyl)imidazole-4-carboxylate + H+  (cytoplasm)
   Genes: (COBRAProtein88 [LBCZ_RS08445] and COBRAProtein89 [LBCZ_RS08450]) or (COBRAProtein87 [LBCZ_RS05220] and COBRAProtein89 [LBCZ_RS08450])

103. phosphoribosylaminoimidazolesuccinocarboxamide synthase (PRASCS), EC 6.3.2.6
   5-amino-1-(5-phospho-D-ribosyl)imidazole-4-carboxylate + L-Aspartate + ATP ⇌ (S)-2-[5-Amino-1-(5-phospho-D-ribosyl)imidazole-4-carboxamido]succinate + ADP + H+ + Phosphate  (cytoplasm)
   Genes: COBRAProtein481 [LBCZ_RS08440]

104. adenylosuccinate lyase (ADSL2), EC 4.3.2.2
   (S)-2-[5-Amino-1-(5-phospho-D-ribosyl)imidazole-4-carboxamido]succinate → 5-Amino-1-(5-Phospho-D-ribosyl)imidazole-4-carboxamide + Fumarate  (cytoplasm)
   Genes: COBRAProtein80 [LBCZ_RS05225]

105. 5-amino-1-(5-phospho-D-ribosyl)imidazole:carbon-dioxide ligase (ADP-forming) (AIRC2), EC 6.3.4.18
   5-amino-1-(5-phospho-D-ribosyl)imidazole + ATP + Bicarbonate → 5-phosphoribosyl-5-carboxyaminoimidazole + ADP + 2 H+ + Phosphate  (cytoplasm)
   Genes: COBRAProtein88 [LBCZ_RS08445]

106. 5-carboxyamino-1-(5-phospho-D-ribosyl)imidazole carboxymutase (AIRC3), EC 5.4.99.18
   5-phosphoribosyl-5-carboxyaminoimidazole → 5-amino-1-(5-phospho-D-ribosyl)imidazole-4-carboxylate  (cytoplasm)
   Genes: COBRAProtein89 [LBCZ_RS08450]

107. ribonucleoside-diphosphate reductase (ADP) (RNDR1), EC 1.17.4.1
   ADP + Reduced thioredoxin → dADP + H2O + Oxidized thioredoxin  (cytoplasm)
   Genes: COBRAProtein517 [LBCZ_RS06845] and COBRAProtein516 [LBCZ_RS06840]

108. ribonucleoside-diphosphate reductase (GDP) (RNDR2), EC 1.17.4.1
   GDP + Reduced thioredoxin → dGDP + H2O + Oxidized thioredoxin  (cytoplasm)
   Genes: COBRAProtein517 [LBCZ_RS06845] and COBRAProtein516 [LBCZ_RS06840]

109. nucleoside-diphosphate kinase (ATP:dGDP) (NDPK5), EC 2.7.4.6
   ATP + dGDP ⇌ ADP + dGTP  (cytoplasm)
   Genes: COBRAProtein417 [LBCZ_RS02715]

110. deoxyguanylate kinase (dGMP:ATP) (DGK1), EC 2.7.4.8
   ATP + dGMP ⇌ ADP + dGDP  (cytoplasm)
   Genes: COBRAProtein282 [LBCZ_RS07735]

111. ribonucleoside-diphosphate reductase (UDP) (RNDR4), EC 1.17.4.1
   Reduced thioredoxin + UDP → dUDP + H2O + Oxidized thioredoxin  (cytoplasm)
   Genes: COBRAProtein517 [LBCZ_RS06845] and COBRAProtein516 [LBCZ_RS06840]

112. ribonucleoside-triphosphate reductase (ATP) (RNTR1), EC 1.17.4.2
   ATP + Reduced thioredoxin → dATP + H2O + Oxidized thioredoxin  (cytoplasm)
   Genes: COBRAProtein518 [LBCZ_RS02760] or COBRAProtein128 [LBCZ_RS00330]

113. ribonucleoside-triphosphate reductase (GTP) (RNTR2), EC 1.17.4.2
   GTP + Reduced thioredoxin → dGTP + H2O + Oxidized thioredoxin  (cytoplasm)
   Genes: COBRAProtein518 [LBCZ_RS02760] or COBRAProtein128 [LBCZ_RS00330]

114. carbamoyl-phosphate synthase (CBPS2), EC 6.3.5.5
   2 ATP + Bicarbonate + Ammonium → 2 ADP + Carbamoyl phosphate + 2 H+ + Phosphate  (cytoplasm)
   Genes: COBRAProtein131 [LBCZ_RS06760] and COBRAProtein132 [LBCZ_RS06765]

115. GDP diphosphokinase (GDPDPK), EC 2.7.6.5
   ATP + GDP → AMP + Guanosine 3',5'-bis(diphosphate)  (cytoplasm)
   Genes: COBRAProtein334 [LBCZ_RS07290]

116. deoxyguanosine kinase (DGNSK), EC 2.7.1.77
   ATP + Deoxyguanosine → ADP + dGMP + H+  (cytoplasm)
   Genes: COBRAProtein173 [LBCZ_RS05620]

117. 2'-Deoxyguanosine 5'-monophosphate phosphohydrolase (NTD8), EC 3.1.3.5
   dGMP + H2O → Deoxyguanosine + Phosphate  (cytoplasm)
   Genes: COBRAProtein420 [LBCZ_RS03045]

118. ATP:nucleoside-diphosphate phosphatransferase (NDPK10), EC 2.7.4.6
   ATP + DIDP; 2'-deoxyinosine-5'-diphosphate(3-) → ADP + dITP  (cytoplasm)
   Genes: COBRAProtein417 [LBCZ_RS02715]

119. nucleoside-triphosphatase (dITP) (NTP11), EC 3.6.1.15
   dITP + H2O → DIDP; 2'-deoxyinosine-5'-diphosphate(3-) + H+ + Phosphate  (cytoplasm)
   Genes: COBRAProtein623 [LBCZ_RS09525]

Genes: COBRAProtein67, COBRAProtein71, COBRAProtein78, COBRAProtein80, COBRAProtein81, COBRAProtein88, COBRAProtein89, COBRAProtein87, COBRAProtein131, COBRAProtein132, COBRAProtein159, COBRAProtein171, COBRAProtein172, COBRAProtein173, COBRAProtein181, COBRAProtein194, COBRAProtein193, COBRAProtein196, COBRAProtein195, COBRAProtein202, COBRAProtein203, COBRAProtein204, COBRAProtein205, COBRAProtein282, COBRAProtein283, COBRAProtein310, COBRAProtein323, COBRAProtein324, COBRAProtein69, COBRAProtein70, COBRAProtein333, COBRAProtein334, COBRAProtein335, COBRAProtein86, COBRAProtein360, COBRAProtein417, COBRAProtein420, COBRAProtein426, COBRAProtein425, COBRAProtein427, COBRAProtein429, COBRAProtein428, COBRAProtein434, COBRAProtein435, COBRAProtein478, COBRAProtein479, COBRAProtein481, COBRAProtein483, COBRAProtein484, COBRAProtein485, COBRAProtein507, COBRAProtein506, COBRAProtein517, COBRAProtein516, COBRAProtein518, COBRAProtein128, COBRAProtein539, COBRAProtein564, COBRAProtein565, COBRAProtein566, COBRAProtein568, COBRAProtein571, COBRAProtein602, COBRAProtein611, COBRAProtein471, COBRAProtein208, COBRAProtein209, COBRAProtein623